Reaction: ATP + dTMP <-> ADP + dTDP (SABIO-RK)

Escherichia coli: dTMP kinase (EC 2.7.4.9), tmk (P0A720). Source: Thymidylate kinase of Mycobacterium tuberculosis: a chimera sharing properties common to eukaryotic and bacterial enzymes (PMID 11369858).
  - ATP + dTMP => dTDP + ADP; recombinant; pH 7.4, 30 °C; Km(dTMP) 1.5e-05 M, concentration(ATP) 0.0002 to 0.0007 M, Km(ATP) 4e-05 M, Vmax 0.0008333 mol s^-1 g^-1, concentration(dTMP) 2.5e-05 to 0.0002 M, kcat 10.5 s^-1
Mycobacterium tuberculosis: dTMP kinase (EC 2.7.4.9), tmk (P9WKE1). Source: Thymidylate kinase of Mycobacterium tuberculosis: a chimera sharing properties common to eukaryotic and bacterial enzymes (PMID 11369858).
  - ATP + dTMP => dTDP + ADP; recombinant; pH 7.4, 30 °C; concentration(ATP) 0.0002 to 0.0007 M, kcat 4.5 s^-1, Vmax 0.0002167 mol s^-1 g^-1, Km(dTMP) 4.5e-06 M, concentration(dTMP) 2.5e-05 to 0.0002 M, Km(ATP) 0.0001 M
  - ATP + dTMP => dTDP + ADP; recombinant; pH 7.4, 30 °C; Km(dTMP) 4e-05 M, concentration(dTMP) 5e-05 to 0.0036 M, Vmax 0.0001767 mol s^-1 g^-1, concentration(ATP) 0.0005 M
  - ATP + dTMP => dTDP + ADP; inhibited by 5-Methyl-dCMP; rate law Competitive inhibition; recombinant; pH 7.4, 30 °C; Ki(5-Methyl-dCMP) 0.00013 M
  - dTMP + ATP => dTDP + ADP; inhibited by 3'-Azido-3'-deoxythymidine-monophosphate; rate law Competitive inhibition; recombinant; pH 7.4, 30 °C; concentration(dTMP) 3e-05 to 0.0002 M, Ki(3'-Azido-3'-deoxythymidine-monophosphate) 2e-05 M, concentration(ATP) 0.0003 M